RHEA:22004: [myosin light-chain] kinase

Enzyme classification: EC 2.7.11.18, [myosin light-chain] kinase
Equation: L-seryl-[myosin light chain] + ATP = O-phospho-L-seryl-[myosin light chain] + ADP + H(+)
Left side:
- L-seryl-[myosin light chain]: GENERIC:13684; reactive part L-serine residue (CHEBI:29999)
- ATP [ATP(4−)]: CHEBI:30616; formula C10H12N5O13P3, charge -4; SMILES Nc1ncnc2c1ncn2[C@@H]1O[C@H](COP(=O)([O-])OP(=O)([O-])OP(=O)([O-])[O-])[C@@H](O)[C@H]1O
Right side:
- O-phospho-L-seryl-[myosin light chain]: GENERIC:13685; reactive part O-phospho-L-serine residue (CHEBI:83421)
- ADP [ADP(3−)]: CHEBI:456216; formula C10H12N5O10P2, charge -3; SMILES Nc1ncnc2c1ncn2[C@@H]1O[C@H](COP(=O)([O-])OP(=O)([O-])[O-])[C@@H](O)[C@H]1O
- H(+) [hydron]: CHEBI:15378; formula H, charge 1; SMILES [H+]
Reaction SMILES (left to right): *N[C@@H](CO)C(*)=O.NC1=NC=NC2=C1N=CN2[C@@H]1O[C@H](COP(=O)([O-])OP(=O)([O-])OP(=O)([O-])[O-])[C@@H](O)[C@H]1O>>*N[C@@H](COP(=O)([O-])[O-])C(*)=O.NC1=NC=NC2=C1N=CN2[C@@H]1O[C@H](COP(=O)([O-])OP(=O)([O-])[O-])[C@@H](O)[C@H]1O.[H+]
Status: approved, chemically balanced.
Gene Ontology function: GO:0004687 myosin light chain kinase activity
Cross-references: MetaCyc 2.7.11.18-RXN; KEGG R03150
Specific form of: L-seryl-[protein] + ATP = O-phospho-L-seryl-[protein] + ADP + H(+) (RHEA:17989)

Enzymes curated in Swiss-Prot (24 proteins, 11 organisms):
- Homo sapiens (Human): MYLK, Myosin light chain kinase, smooth muscle (Q15746; physiological direction left-to-right; experimental; PMID:11113114); MYLK3, Myosin light chain kinase 3 (Q32MK0; by similarity); MYLK2, Myosin light chain kinase 2, skeletal/cardiac muscle (Q9H1R3; curator inference; PMID:11733062)
- Mus musculus (Mouse): Mylk3, Myosin light chain kinase 3 (Q3UIZ8; curator inference; PMID:17885681, PMID:18202317); Mylk, Myosin light chain kinase, smooth muscle (Q6PDN3; experimental; PMID:11832329); Mylk2, Myosin light chain kinase 2, skeletal/cardiac muscle (Q8VCR8; curator inference; PMID:16299103)
- Bos taurus (Bovine): MYLK2, Myosin light chain kinase 2, skeletal/cardiac muscle (A4IFM7; by similarity); MYLK, Myosin light chain kinase, smooth muscle (Q28824; by similarity)
- Danio rerio (Zebrafish) (Brachydanio rerio): mylk3, Myosin light chain kinase 3 (A8C984; by similarity)
- Dictyostelium discoideum (Social amoeba): mlkA, Myosin light chain kinase A (P25323; physiological direction left-to-right; curator inference; PMID:16546177); DDB_G0292624, Probable myosin light chain kinase DDB_G0292624 (Q54CY9); DDB_G0284661, Probable myosin light chain kinase DDB_G0284661 (Q54PB4); DDB_G0282429, Probable myosin light chain kinase DDB_G0282429 (Q54SJ5); DDB_G0279831, Probable myosin light chain kinase DDB_G0279831 (Q54W86); DDB_G0275057, Probable myosin light chain kinase DDB_G0275057 (Q869W6); DDB_G0271550, Probable myosin light chain kinase DDB_G0271550 (Q86AD7)
- Gallus gallus (Chicken): Mylk, Myosin light chain kinase, smooth muscle (P11799; physiological direction left-to-right; by similarity)
- Oryctolagus cuniculus (Rabbit): MYLK2, Myosin light chain kinase 2, skeletal/cardiac muscle (P07313; curator inference; PMID:6893940); MYLK, Myosin light chain kinase, smooth muscle (P29294; by similarity)
- Ovis aries (Sheep): MYLK, Myosin light chain kinase, smooth muscle (O02827; by similarity)
- Pongo abelii (Sumatran orangutan) (Pongo pygmaeus abelii): MYLK3, Myosin light chain kinase 3 (Q5RDG7; by similarity)
- Rattus norvegicus (Rat): Mylk3, Myosin light chain kinase 3 (E9PT87; by similarity); Mylk2, Myosin light chain kinase 2, skeletal/cardiac muscle (P20689; physiological direction left-to-right; curator inference; PMID:2839493)
- Sus scrofa (Pig): MYLK, Myosin light chain kinase, smooth muscle (P79280; by similarity)

Literature: PMID:6894756, PMID:11832329, PMID:4853304, PMID:2988424, PMID:10098974, PMID:3881420, PMID:11113114, PMID:897230, PMID:9054394, PMID:12390014, PMID:10231558, PMID:156362, PMID:3839510
